Class: transporter

Members:
- Choline transporter-like 1: SLC44A1 (solute carrier family 44 member 1)
- Choline transporter-like 2: SLC44A2 (solute carrier family 44 member 2 (CTL2 blood group))
- Choline transporter-like 3: SLC44A3 (solute carrier family 44 member 3)
- Choline transporter-like 4: SLC44A4 (solute carrier family 44 member 4)
- Choline transporter-like 5: SLC44A5 (solute carrier family 44 member 5)

Target family: SLC44 choline transporter-like family